Left side:
- an 8-hydroxyflavone: CHEBI:192819; formula C15HO3R9, charge 0; SMILES *c1c(*)c(*)c(-c2oc3c(O)c(*)c(*)c(*)c3c(=O)c2*)c(*)c1*
- S-adenosyl-L-methionine [S-adenosyl-L-methionine zwitterion]: CHEBI:59789; formula C15H23N6O5S, charge 1; SMILES C[S+](CC[C@H]([NH3+])C(=O)[O-])C[C@H]1O[C@@H](n2cnc3c(N)ncnc32)[C@H](O)[C@@H]1O
Right side:
- an 8-methoxyflavone: CHEBI:192820; formula C16H3O3R9, charge 0; SMILES *c1c(*)c(*)c(-c2oc3c(OC)c(*)c(*)c(*)c3c(=O)c2*)c(*)c1*
- S-adenosyl-L-homocysteine [S-adenosyl-L-homocysteine zwitterion]: CHEBI:57856; formula C14H20N6O5S, charge 0; SMILES Nc1ncnc2c1ncn2[C@@H]1O[C@H](CSCC[C@H]([NH3+])C(=O)[O-])[C@@H](O)[C@H]1O
- H(+) [hydron]: CHEBI:15378; formula H, charge 1; SMILES [H+]
Reaction SMILES (left to right): *C1=C(*)C(*)=C(C2=C(*)C(=O)C3=C(*)C(*)=C(*)C(O)=C3O2)C(*)=C1*.C[S+](CC[C@H]([NH3+])C(=O)[O-])C[C@H]1O[C@@H](N2C=NC3=C2N=CN=C3N)[C@H](O)[C@@H]1O>>*C1=C(*)C(*)=C(C2=C(*)C(=O)C3=C(*)C(*)=C(*)C(OC)=C3O2)C(*)=C1*.NC1=NC=NC2=C1N=CN2[C@@H]1O[C@H](CSCC[C@H]([NH3+])C(=O)[O-])[C@@H](O)[C@H]1O.[H+]
Status: approved, chemically balanced.

Enzymes curated in Swiss-Prot (2 proteins, 1 organisms):
- Ocimum basilicum (Sweet basil): PFOMT-1, Cation-dependent phenylpropanoid and flavonoid 8-O-methyltransferase 1 (S5DQS6; physiological direction left-to-right; experimental; PMID:23747095); F8OMT-1, Flavonoid 8-O-methyltransferase 1 (S5DWK8; physiological direction left-to-right; experimental; PMID:23747095)

Literature: PMID:23747095

These participants make up RHEA:73495: an 8-hydroxyflavone + S-adenosyl-L-methionine = an 8-methoxyflavone + S-adenosyl-L-homocysteine + H(+)
General form of 3 reaction(s):
- 4',7,8-trihydroxyflavone + S-adenosyl-L-methionine = 4',7-dihydroxy-8-methoxyflavone + S-adenosyl-L-homocysteine + H(+) (RHEA:73135)
- 3',4',7,8-tetrahydroxyflavone + S-adenosyl-L-methionine = 3',4,7-trihydroxy-8-methoxyflavone + S-adenosyl-L-homocysteine + H(+) (RHEA:73503)
- 7,8-dihydroxyflavone + S-adenosyl-L-methionine = 7-hydroxy-8-methoxyflavone + S-adenosyl-L-homocysteine + H(+) (RHEA:73507)
